MNXR143898: reaction in the MetaNetX namespace

Reaction: UDP (MNXM1102128) + Quercetagitrin (MNXM1370756) + H(+) (MNXM1) = UDP-alpha-D-glucose (MNXM1364019) + quercetagetin (MNXM95685)
Mass and charge balanced.
Compounds:
- UDP (MNXM1102128; chebi:58223), C9H11N2O12P2, charge -3, SMILES O=C1C=CN([C@@H]2O[C@H](COP(=O)([O-])OP(=O)([O-])[O-])[C@@H](O)[C@H]2O)C(=O)N1
- Quercetagitrin (MNXM1370756; chebi:191744), C21H20O13, charge 0, SMILES O=C1C(O)=C(C2=CC(O)=C(O)C=C2)OC2=CC(O[C@@H]3O[C@H](CO)[C@@H](O)[C@H](O)[C@H]3O)=C(O)C(O)=C12
- H(+) (MNXM1; mnx:PROTON), H, charge 1, SMILES [H+]
- UDP-alpha-D-glucose (MNXM1364019; chebi:58885), C15H22N2O17P2, charge -2, SMILES O=C1C=CN([C@@H]2O[C@H](COP(=O)([O-])OP(=O)([O-])O[C@H]3O[C@H](CO)[C@@H](O)[C@H](O)[C@H]3O)[C@@H](O)[C@H]2O)C(=O)N1
- quercetagetin (MNXM95685; chebi:8695), C15H10O8, charge 0, SMILES O=C1C(O)=C(C2=CC(O)=C(O)C=C2)OC2=C1C(O)=C(O)C(O)=C2
EC numbers: 2.4.1

The same reaction in each source database:
- MetaCyc RXN-13899: UDP-alpha-D-glucose + quercetagetin => quercetagetin 7-O-glucoside + UDP + H+
- ModelSEED rxn48295: UDP-glucose + H+ + Quercetagetin = UDP + quercetagetin 7-O-glucoside
